MNXR148650: DNA-6-O-methylguanine:protein-L-cysteine S-methyltransferase

Reaction: DNA containing guanine + Protein S-methyl-L-cysteine = DNA containing 6-O-methylguanine + [Protein]-L-cysteine
Not balanced or not checked.
Compounds:
- DNA containing guanine (MNXM1103627; seedM:cpd13370)
- Protein S-methyl-L-cysteine (MNXM728746; keggC:C03800), C5H8N2O2S*2, charge 0, SMILES [*]NC(=O)[C@H](CSC)NC([*])=O
- DNA containing 6-O-methylguanine (MNXM731695; seedM:cpd12502)
- [Protein]-L-cysteine (MNXM73306; keggC:C02743), C4H6N2O2S*2, charge 0, SMILES [*]NC(=O)[C@H](CS)NC([*])=O
EC numbers: 2.1.1.63 (methylated-DNA--[protein]-cysteine S-methyltransferase)

The same reaction in each source database:
- ModelSEED rxn06647 (DNA-6-O-methylguanine:protein-L-cysteine S-methyltransferase; R04314): Protein L-cysteine + DNA containing 6-O-methylguanine = Protein S-methyl-L-cysteine + DNA containing guanine
